MNXR108666: N-benzoyl-D-arginine-4-nitroanilide amidohydrolase

Reaction: H(+) + 4-nitroaniline + N(2)-benzoyl-D-arginine = N(2)-benzoyl-D-arginine-4-nitroanilide + H2O
Mass and charge balanced.
Compounds:
- H(+) (MNXM1; mnx:PROTON), H, charge 1, SMILES [H+]
- 4-nitroaniline (MNXM2087; chebi:17064), C6H6N2O2, charge 0, SMILES NC1=CC=C([N+](=O)[O-])C=C1
- N(2)-benzoyl-D-arginine (MNXM4721; chebi:57908), C13H18N4O3, charge 0, SMILES NC(=[NH2+])NCCC[C@@H](NC(=O)C1=CC=CC=C1)C(=O)[O-]
- N(2)-benzoyl-D-arginine-4-nitroanilide (MNXM4722; chebi:57505), C19H23N6O4, charge 1, SMILES NC(=[NH2+])NCCC[C@@H](NC(=O)C1=CC=CC=C1)C(=O)NC1=CC=C([N+](=O)[O-])C=C1
- H2O (WATER; mnx:WATER), H2O, charge 0, SMILES [H]O[H]
EC numbers: 3.4.22.40 (bleomycin hydrolase); 3.5.1.72 (D-benzoylarginine-4-nitroanilide amidase)

The same reaction in each source database:
- KEGG R04113 (N-benzoyl-D-arginine-4-nitroanilide amidohydrolase): N-Benzoyl-D-arginine-4-nitroanilide + H2O <=> N-Benzoyl-D-arginine + 4-Nitroaniline
- MetaCyc 3.5.1.72-RXN: N-benzoyl-D-arginine-4-nitroanilide + H2O => N-benzoyl-D-arginine + 4-nitroaniline
- Rhea 14421: N(2)-benzoyl-D-arginine-4-nitroanilide + H2O = N(2)-benzoyl-D-arginine + 4-nitroaniline + H(+)
- SABIO-RK 3838: H2O + N-Benzoyl-D-arginine-4-nitroanilide = N-Benzoyl-D-arginine + 4-Nitroaniline
- ModelSEED rxn02876 (N-Benzoyl-D-arginine-4-nitroanilide amidohydrolase; R04113): H2O + Bz-Arg-p-nitroanilide = H+ + p-Nitroaniline + N-Benzoyl-D-arginine
- ModelSEED rxn18167 (D-BAPA-ase; 3.5.1.72-RXN.c; D-benzoylarginine-4-nitroanilide amidase; N-benzoyl-D-arginine-4-nitroanilide amidohydrolase; benzoyl-D-arginine arylamidase): H2O + Bz-Arg-p-nitroanilide = H+ + p-Nitroaniline + N-benzoyl-D-arginine
